RHEA:15889: glutaminase (part 7 of 7)

Enzyme classification: EC 3.5.1.2, glutaminase; EC 3.5.1.38, glutamin-(asparagin-)ase
Equation: L-glutamine + H2O = L-glutamate + NH4(+)
Left side:
- L-glutamine [L-glutamine zwitterion]: CHEBI:58359; formula C5H10N2O3, charge 0; SMILES NC(=O)CC[C@H]([NH3+])C(=O)[O-]
- H2O [water]: CHEBI:15377; formula H2O, charge 0; SMILES O
Right side:
- L-glutamate [L-glutamate(1−)]: CHEBI:29985; formula C5H8NO4, charge -1; SMILES [NH3+][C@@H](CCC(=O)[O-])C(=O)[O-]
- NH4(+) [ammonium]: CHEBI:28938; formula H4N, charge 1; SMILES [NH4+]
Reaction SMILES (left to right): NC(=O)CC[C@H]([NH3+])C(=O)[O-].[H]O[H]>>[NH3+][C@@H](CCC(=O)[O-])C(=O)[O-].[H][N+]([H])([H])[H]
Status: approved, chemically balanced.
Gene Ontology function: GO:0004359 glutaminase activity
Cross-references: EcoCyc GLUTAMIN-RXN; MetaCyc GLUTAMIN-RXN; M-CSA M0301; Reactome R-HSA-70609.5; KEGG R00256
Comment: RHEA:15889 part of RHEA:11672 RHEA:15889 part of RHEA:11680 RHEA:15889 part of RHEA:12128 RHEA:15889 part of RHEA:12228 RHEA:15889 part of RHEA:13753 RHEA:15889 part of RHEA:14513 RHEA:15889 part of RHEA:15501 RHEA:15889 part of RHEA:17521 RHEA:15889 part of RHEA:18633 RHEA:15889 part of RHEA:21732 RHEA:15889 part of RHEA:24793 RHEA:15889 part of RHEA:26426 RHEA:15889 part of RHEA:31507 RHEA:15889 part of RHEA:57928 RHEA:15889 part of RHEA:69568

- Streptococcus pneumoniae (strain 70585): gatA, Aspartyl/glutamyl-tRNA(Asn/Gln) amidotransferase subunit A (C1C5H2; by sequence model); pdxT, Pyridoxal 5'-phosphate synthase subunit PdxT (C1C862; by sequence model)
- Streptococcus pneumoniae (strain ATCC 700669 / Spain 23F-1): pdxT, Pyridoxal 5'-phosphate synthase subunit PdxT (B8ZL13; by sequence model); gatA, Aspartyl/glutamyl-tRNA(Asn/Gln) amidotransferase subunit A (B8ZLK1; by sequence model)
- Streptococcus pneumoniae (strain CGSP14): gatA, Aspartyl/glutamyl-tRNA(Asn/Gln) amidotransferase subunit A (B2ILX8; by sequence model); pdxT, Pyridoxal 5'-phosphate synthase subunit PdxT (B2IQT4; by sequence model)
- Streptococcus pneumoniae (strain Hungary19A-6): gatA, Aspartyl/glutamyl-tRNA(Asn/Gln) amidotransferase subunit A (B1I9M8; by sequence model); pdxT, Pyridoxal 5'-phosphate synthase subunit PdxT (B1ICP8; by sequence model)
- Streptococcus pneumoniae (strain JJA): gatA, Aspartyl/glutamyl-tRNA(Asn/Gln) amidotransferase subunit A (C1CCK0; by sequence model); pdxT, Pyridoxal 5'-phosphate synthase subunit PdxT (C1CF49; by sequence model)
- Streptococcus pneumoniae (strain P1031): gatA, Aspartyl/glutamyl-tRNA(Asn/Gln) amidotransferase subunit A (C1CIT8; by sequence model); pdxT, Pyridoxal 5'-phosphate synthase subunit PdxT (C1CLG6; by sequence model)
- Streptococcus pneumoniae (strain Taiwan19F-14): gatA, Aspartyl/glutamyl-tRNA(Asn/Gln) amidotransferase subunit A (C1CPU7; by sequence model); pdxT, Pyridoxal 5'-phosphate synthase subunit PdxT (C1CQQ1; by sequence model)
- Streptococcus pneumoniae serotype 19F (strain G54): gatA, Aspartyl/glutamyl-tRNA(Asn/Gln) amidotransferase subunit A (B5E1P7; by sequence model); pdxT, Pyridoxal 5'-phosphate synthase subunit PdxT (B5E5W0; by sequence model)
- Streptococcus pneumoniae serotype 2 (strain D39 / NCTC 7466): pdxT, Pyridoxal 5'-phosphate synthase subunit PdxT (Q04JN6; by sequence model); gatA, Aspartyl/glutamyl-tRNA(Asn/Gln) amidotransferase subunit A (Q04M41; by sequence model)
- Streptococcus pneumoniae serotype 4 (strain ATCC BAA-334 / TIGR4): carA, Carbamoyl phosphate synthase small chain (P63733; by sequence model); pdxT, Pyridoxal 5'-phosphate synthase subunit PdxT (Q97PX3; by sequence model); pyrG, CTP synthase (Q97S93; by sequence model); gatA, Aspartyl/glutamyl-tRNA(Asn/Gln) amidotransferase subunit A (Q97SE6; by sequence model)
- Streptococcus pyogenes serotype M1: carA, Carbamoyl phosphate synthase small chain (P63735; by sequence model); pyrG, CTP synthase (P65925; by sequence model); gatA, Aspartyl/glutamyl-tRNA(Asn/Gln) amidotransferase subunit A (Q99YC0; by sequence model)
- Streptococcus pyogenes serotype M12 (strain MGAS2096): pyrG, CTP synthase (Q1J9X6; by sequence model); gatA, Aspartyl/glutamyl-tRNA(Asn/Gln) amidotransferase subunit A (Q1JA74; by sequence model)
- Streptococcus pyogenes serotype M12 (strain MGAS9429): pyrG, CTP synthase (Q1JK23; by sequence model); gatA, Aspartyl/glutamyl-tRNA(Asn/Gln) amidotransferase subunit A (Q1JKC7; by sequence model)
- Streptococcus pyogenes serotype M18 (strain MGAS8232): carA, Carbamoyl phosphate synthase small chain (P58894; by sequence model); pyrG, CTP synthase (Q8NZF8; by sequence model); gatA, Aspartyl/glutamyl-tRNA(Asn/Gln) amidotransferase subunit A (Q8NZM0; by sequence model)
- Streptococcus pyogenes serotype M2 (strain MGAS10270): pyrG, CTP synthase (Q1JF16; by sequence model); gatA, Aspartyl/glutamyl-tRNA(Asn/Gln) amidotransferase subunit A (Q1JFB9; by sequence model)
- Streptococcus pyogenes serotype M28 (strain MGAS6180): pyrG, CTP synthase (Q48RF1; by sequence model); gatA, Aspartyl/glutamyl-tRNA(Asn/Gln) amidotransferase subunit A (Q48RQ4; by sequence model)
- Streptococcus pyogenes serotype M3 (strain ATCC BAA-595 / MGAS315): gatA, Aspartyl/glutamyl-tRNA(Asn/Gln) amidotransferase subunit A (P0CZ60; by sequence model); carA, Carbamoyl phosphate synthase small chain (P0DA12; by sequence model); pyrG, CTP synthase (P0DD70; by sequence model)
- Streptococcus pyogenes serotype M3 (strain SSI-1): gatA, Aspartyl/glutamyl-tRNA(Asn/Gln) amidotransferase subunit A (P0CZ61; by sequence model); carA, Carbamoyl phosphate synthase small chain (P0DA13; by sequence model); pyrG, CTP synthase (P0DD71; by sequence model)
- Streptococcus pyogenes serotype M4 (strain MGAS10750): pyrG, CTP synthase (Q1J4X1; by sequence model); gatA, Aspartyl/glutamyl-tRNA(Asn/Gln) amidotransferase subunit A (Q1J569; by sequence model)
- Streptococcus pyogenes serotype M49 (strain NZ131): gatA, Aspartyl/glutamyl-tRNA(Asn/Gln) amidotransferase subunit A (B5XHZ9; by sequence model)
- Streptococcus pyogenes serotype M5 (strain Manfredo): gatA, Aspartyl/glutamyl-tRNA(Asn/Gln) amidotransferase subunit A (A2RCV7; by sequence model)
- Streptococcus pyogenes serotype M6 (strain ATCC BAA-946 / MGAS10394): pyrG, CTP synthase (Q5XA10; by sequence model); gatA, Aspartyl/glutamyl-tRNA(Asn/Gln) amidotransferase subunit A (Q5XAC7; by sequence model); carA, Carbamoyl phosphate synthase small chain (Q5XCR8; by sequence model)
- Streptococcus sanguinis (strain SK36): gatA, Aspartyl/glutamyl-tRNA(Asn/Gln) amidotransferase subunit A (A3CLF8; by sequence model); hisH, Imidazole glycerol phosphate synthase subunit HisH (A3CNT2; by sequence model); pyrG, CTP synthase (A3CQB0; by sequence model)
- Streptococcus suis (strain 05ZYH33): gatA, Aspartyl/glutamyl-tRNA(Asn/Gln) amidotransferase subunit A (A4VT83; by sequence model)
- Streptococcus suis (strain 98HAH33): gatA, Aspartyl/glutamyl-tRNA(Asn/Gln) amidotransferase subunit A (A4VZG5; by sequence model)
- Streptococcus thermophilus (strain ATCC BAA-250 / LMG 18311): gatA, Aspartyl/glutamyl-tRNA(Asn/Gln) amidotransferase subunit A (Q5M312; by sequence model); pyrG, CTP synthase (Q5M6C0; by sequence model)
- Streptococcus thermophilus (strain ATCC BAA-491 / LMD-9): gatA, Aspartyl/glutamyl-tRNA(Asn/Gln) amidotransferase subunit A (Q03J81; by sequence model)
- Streptococcus thermophilus (strain CNRZ 1066): gatA, Aspartyl/glutamyl-tRNA(Asn/Gln) amidotransferase subunit A (Q5LYE9; by sequence model); pyrG, CTP synthase (Q5M1S7; by sequence model)
- Streptococcus uberis (strain ATCC BAA-854 / 0140J): gatA, Aspartyl/glutamyl-tRNA(Asn/Gln) amidotransferase subunit A (B9DVG6; by sequence model)
- Streptomyces avermitilis (strain ATCC 31267 / DSM 46492 / JCM 5070 / NBRC 14893 / NCIMB 12804 / NRRL 8165 / MA-4680): pdxT, Pyridoxal 5'-phosphate synthase subunit PdxT (Q81ZV5; by sequence model); carA, Carbamoyl phosphate synthase small chain (Q827Q8; by sequence model); pyrG, CTP synthase (Q829A7; by sequence model); hisH, Imidazole glycerol phosphate synthase subunit HisH (Q82AA2; by sequence model); purQ, Phosphoribosylformylglycinamidine synthase subunit PurQ (Q82FW3; by sequence model); gatA, Aspartyl/glutamyl-tRNA(Asn/Gln) amidotransferase subunit A (Q82JL0; by sequence model); glsA, Glutaminase (Q82NI9; by sequence model)
- Streptomyces coelicolor (strain ATCC BAA-471 / A3(2) / M145): hisH, Imidazole glycerol phosphate synthase subunit HisH (P16249); glsA, Glutaminase (P57755; by sequence model); carA, Carbamoyl phosphate synthase small chain (Q9KXR5; by sequence model); pdxT, Pyridoxal 5'-phosphate synthase subunit PdxT (Q9L287; by sequence model); purQ, Phosphoribosylformylglycinamidine synthase subunit PurQ (Q9RKK6; by sequence model); pyrG, CTP synthase (Q9S224; by sequence model); gatA, Aspartyl/glutamyl-tRNA(Asn/Gln) amidotransferase subunit A (Q9Z580; by sequence model)
- Streptomyces griseus subsp. griseus (strain JCM 4626 / CBS 651.72 / NBRC 13350 / KCC S-0626 / ISP 5235): pyrG, CTP synthase (B1W203; by sequence model); pdxT, Pyridoxal 5'-phosphate synthase subunit PdxT (B1W3G0; by sequence model)
- Stutzerimonas stutzeri (Pseudomonas stutzeri): carA, Carbamoyl phosphate synthase small chain (P38099; by sequence model)
- Stutzerimonas stutzeri (strain A1501) (Pseudomonas stutzeri): glsA, Glutaminase (A4VFZ6; by sequence model); pyrG, CTP synthase (A4VJT9; by sequence model)
- Sulfolobus acidocaldarius (strain ATCC 33909 / DSM 639 / JCM 8929 / NBRC 15157 / NCIMB 11770): carA, Carbamoyl phosphate synthase small chain (Q4J8E9; by sequence model); hisH, Imidazole glycerol phosphate synthase subunit HisH (Q4J8I5; by sequence model); pdxT, Pyridoxal 5'-phosphate synthase subunit PdxT (Q4J8L2; by sequence model); gatA, Aspartyl/glutamyl-tRNA(Asn/Gln) amidotransferase subunit A (Q4J965; by sequence model); pyrG, CTP synthase (Q4JAK8; by sequence model)
- Sulfurihydrogenibium sp. (strain YO3AOP1): gatA, Aspartyl/glutamyl-tRNA(Asn/Gln) amidotransferase subunit A (B2V855; by sequence model)
- Sulfurimonas denitrificans (strain ATCC 33889 / DSM 1251) (Thiomicrospira denitrificans (strain ATCC 33889 / DSM 1251)): pyrG, CTP synthase (Q30NS7; by sequence model); hisH, Imidazole glycerol phosphate synthase subunit HisH (Q30PY0; by sequence model); gatA, Aspartyl/glutamyl-tRNA(Asn/Gln) amidotransferase subunit A (Q30SH9; by sequence model); purQ, Phosphoribosylformylglycinamidine synthase subunit PurQ (Q30TB2; by sequence model)
- Sulfurisphaera tokodaii (strain DSM 16993 / JCM 10545 / NBRC 100140 / 7) (Sulfolobus tokodaii): carA, Carbamoyl phosphate synthase small chain (Q970U8; by sequence model); hisH, Imidazole glycerol phosphate synthase subunit HisH (Q970Y7; by sequence model); pdxT, Pyridoxal 5'-phosphate synthase subunit PdxT (Q971B2; by sequence model); gatA, Aspartyl/glutamyl-tRNA(Asn/Gln) amidotransferase subunit A (Q971U6; by sequence model); pyrG, CTP synthase (Q976E9; by sequence model)
- Symbiobacterium thermophilum (strain DSM 24528 / JCM 14929 / IAM 14863 / T): purQ, Phosphoribosylformylglycinamidine synthase subunit PurQ (Q67KF7; by sequence model); hisH, Imidazole glycerol phosphate synthase subunit HisH (Q67KH8; by sequence model); gatA, Aspartyl/glutamyl-tRNA(Asn/Gln) amidotransferase subunit A (Q67KJ2; by sequence model); carA, Carbamoyl phosphate synthase small chain (Q67Q55; by sequence model); pyrG, CTP synthase (Q67TG8; by sequence model)
- Synechococcus elongatus (strain ATCC 33912 / PCC 7942 / FACHB-805) (Anacystis nidulans R2): carA, Carbamoyl phosphate synthase small chain (Q31LB7; by sequence model); gatA, Aspartyl/glutamyl-tRNA(Asn/Gln) amidotransferase subunit A (Q31LC2; by sequence model); hisH, Imidazole glycerol phosphate synthase subunit HisH (Q31N58; by sequence model); purQ, Phosphoribosylformylglycinamidine synthase subunit PurQ (Q31Q18; by sequence model); pyrG, CTP synthase (Q54775; by sequence model)
- Synechococcus sp. (strain ATCC 27144 / PCC 6301 / SAUG 1402/1) (Anacystis nidulans): hisH, Imidazole glycerol phosphate synthase subunit HisH (Q5MZ63; by sequence model); pyrG, CTP synthase (Q5N040; by sequence model); gatA, Aspartyl/glutamyl-tRNA(Asn/Gln) amidotransferase subunit A (Q5N0K5; by sequence model); carA, Carbamoyl phosphate synthase small chain (Q5N0L0; by sequence model); purQ, Phosphoribosylformylglycinamidine synthase subunit PurQ (Q5N459; by sequence model)
- Synechococcus sp. (strain CC9311): pyrG, CTP synthase (Q0I677; by sequence model); gatA, Aspartyl/glutamyl-tRNA(Asn/Gln) amidotransferase subunit A (Q0I9N6; by sequence model)
- Synechococcus sp. (strain CC9605): pyrG, CTP synthase (Q3AGF7; by sequence model); hisH, Imidazole glycerol phosphate synthase subunit HisH (Q3AI95; by sequence model); purQ, Phosphoribosylformylglycinamidine synthase subunit PurQ (Q3AII4; by sequence model); gatA, Aspartyl/glutamyl-tRNA(Asn/Gln) amidotransferase subunit A (Q3AKH0; by sequence model)
- Synechococcus sp. (strain CC9902): pyrG, CTP synthase (Q3AUG4; by sequence model); gatA, Aspartyl/glutamyl-tRNA(Asn/Gln) amidotransferase subunit A (Q3AVK4; by sequence model); purQ, Phosphoribosylformylglycinamidine synthase subunit PurQ (Q3AYR1; by sequence model); hisH, Imidazole glycerol phosphate synthase subunit HisH (Q3AYZ0; by sequence model)
- Synechococcus sp. (strain JA-2-3B'a(2-13)) (Cyanobacteria bacterium Yellowstone B-Prime): gatA, Aspartyl/glutamyl-tRNA(Asn/Gln) amidotransferase subunit A (Q2JL51; by sequence model); pyrG, CTP synthase (Q2JLG7; by sequence model); hisH, Imidazole glycerol phosphate synthase subunit HisH (Q2JN09; by sequence model); purQ, Phosphoribosylformylglycinamidine synthase subunit PurQ (Q2JPK0; by sequence model)
- Synechococcus sp. (strain JA-3-3Ab) (Cyanobacteria bacterium Yellowstone A-Prime): pyrG, CTP synthase (Q2JUH1; by sequence model); gatA, Aspartyl/glutamyl-tRNA(Asn/Gln) amidotransferase subunit A (Q2JUM6; by sequence model); hisH, Imidazole glycerol phosphate synthase subunit HisH (Q2JVR1; by sequence model); purQ, Phosphoribosylformylglycinamidine synthase subunit PurQ (Q2JWK2; by sequence model)
- Synechococcus sp. (strain RCC307): gatA, Aspartyl/glutamyl-tRNA(Asn/Gln) amidotransferase subunit A (A5GTM0; by sequence model); carA, Carbamoyl phosphate synthase small chain (A5GTM5; by sequence model); pyrG, CTP synthase (A5GWT6; by sequence model)
- Synechococcus sp. (strain WH7803): gatA, Aspartyl/glutamyl-tRNA(Asn/Gln) amidotransferase subunit A (A5GKM7; by sequence model); pyrG, CTP synthase (A5GPM2; by sequence model)
- Synechocystis sp. (strain ATCC 27184 / PCC 6803 / Kazusa): gatA, Aspartyl/glutamyl-tRNA(Asn/Gln) amidotransferase subunit A (P73558; by sequence model); glsA, Glutaminase (P73903; by sequence model); pyrG, CTP synthase (P74208; by sequence model); carA, Carbamoyl phosphate synthase small chain (P74587; by sequence model); hisH, Imidazole glycerol phosphate synthase subunit HisH (Q55805); purQ, Phosphoribosylformylglycinamidine synthase subunit PurQ (Q55843; by sequence model)
- Syntrophobacter fumaroxidans (strain DSM 10017 / MPOB): gatA, Aspartyl/glutamyl-tRNA(Asn/Gln) amidotransferase subunit A (A0LP22; by sequence model)
- Syntrophomonas wolfei subsp. wolfei (strain DSM 2245B / Goettingen): pyrG, CTP synthase (Q0AU97; by sequence model); gatA, Aspartyl/glutamyl-tRNA(Asn/Gln) amidotransferase subunit A (Q0AZZ2; by sequence model)
- Syntrophotalea carbinolica (strain DSM 2380 / NBRC 103641 / GraBd1) (Pelobacter carbinolicus): hisH, Imidazole glycerol phosphate synthase subunit HisH (Q3A135; by sequence model); gatA, Aspartyl/glutamyl-tRNA(Asn/Gln) amidotransferase subunit A (Q3A2K0; by sequence model); pyrG, CTP synthase (Q3A371; by sequence model); carA, Carbamoyl phosphate synthase small chain (Q3A450; by sequence model)
- Syntrophus aciditrophicus (strain SB): pyrG, CTP synthase (Q2LRK2; by sequence model); gatA, Aspartyl/glutamyl-tRNA(Asn/Gln) amidotransferase subunit A (Q2LXM9; by sequence model); pdxT, Pyridoxal 5'-phosphate synthase subunit PdxT (Q2LXR3; by sequence model)
- Teredinibacter turnerae (strain ATCC 39867 / T7901): carA, Carbamoyl phosphate synthase small chain (C5BQ30; by sequence model); gatA, Aspartyl/glutamyl-tRNA(Asn/Gln) amidotransferase subunit A (C5BSY8; by sequence model)
- Thermoanaerobacter pseudethanolicus (strain ATCC 33223 / 39E) (Clostridium thermohydrosulfuricum): pdxT, Pyridoxal 5'-phosphate synthase subunit PdxT (B0KAS0; by sequence model); gatA, Aspartyl/glutamyl-tRNA(Asn/Gln) amidotransferase subunit A (B0KBN4; by sequence model)
- Thermoanaerobacter sp. (strain X514): gatA, Aspartyl/glutamyl-tRNA(Asn/Gln) amidotransferase subunit A (B0K3S3; by sequence model); pdxT, Pyridoxal 5'-phosphate synthase subunit PdxT (B0K4N6; by sequence model)
- Thermobifida fusca (strain YX): pdxT, Pyridoxal 5'-phosphate synthase subunit PdxT (Q47N39; by sequence model); pyrG, CTP synthase (Q47QN2; by sequence model); hisH, Imidazole glycerol phosphate synthase subunit HisH (Q47QS5; by sequence model); gatA, Aspartyl/glutamyl-tRNA(Asn/Gln) amidotransferase subunit A (Q47SC3; by sequence model)
- Thermococcus gammatolerans (strain DSM 15229 / JCM 11827 / EJ3): pdxT, Pyridoxal 5'-phosphate synthase subunit PdxT (C5A4H0; by sequence model); pyrG, CTP synthase (C5A7F1; by sequence model)
- Thermococcus kodakarensis (strain ATCC BAA-918 / JCM 12380 / KOD1) (Pyrococcus kodakaraensis (strain KOD1)): purQ, Phosphoribosylformylglycinamidine synthase subunit PurQ (Q5JFP4; by sequence model); pdxT, Pyridoxal 5'-phosphate synthase subunit PdxT (Q5JFR2; by sequence model); hisH, Imidazole glycerol phosphate synthase subunit HisH (Q5JFV0; by sequence model); pyrG, CTP synthase (Q5JGF1; by sequence model)
- Thermococcus onnurineus (strain NA1): pyrG, CTP synthase (B6YTF0; by sequence model); pdxT, Pyridoxal 5'-phosphate synthase subunit PdxT (B6YVQ8; by sequence model)
- Thermodesulfovibrio yellowstonii (strain ATCC 51303 / DSM 11347 / YP87): gatA, Aspartyl/glutamyl-tRNA(Asn/Gln) amidotransferase subunit A (B5YL59; by sequence model)
- Thermomicrobium roseum (strain ATCC 27502 / DSM 5159 / P-2): purQ, Phosphoribosylformylglycinamidine synthase subunit PurQ (B9KZ37; by sequence model); pyrG, CTP synthase (B9L1H7; by sequence model)
- Thermoplasma acidophilum (strain ATCC 25905 / DSM 1728 / JCM 9062 / NBRC 15155 / AMRC-C165): purQ, Phosphoribosylformylglycinamidine synthase subunit PurQ (Q9HIM1; by sequence model); carA, Carbamoyl phosphate synthase small chain (Q9HK16; by sequence model); pyrG, CTP synthase (Q9HM27; by sequence model); pdxT, Pyridoxal 5'-phosphate synthase subunit PdxT (Q9HM60; by sequence model)
- Thermoplasma volcanium (strain ATCC 51530 / DSM 4299 / JCM 9571 / NBRC 15438 / GSS1): carA, Carbamoyl phosphate synthase small chain (Q97AJ4; by sequence model); purQ, Phosphoribosylformylglycinamidine synthase subunit PurQ (Q97C36; by sequence model); pdxT, Pyridoxal 5'-phosphate synthase subunit PdxT (Q97CP5; by sequence model); pyrG, CTP synthase (Q97CR8; by sequence model)
- Thermosipho africanus (strain TCF52B): pdxT, Pyridoxal 5'-phosphate synthase subunit PdxT (B7IEZ6; by sequence model); pyrG, CTP synthase (B7IH88; by sequence model)
- Thermosipho melanesiensis (strain DSM 12029 / CIP 104789 / BI429): pdxT, Pyridoxal 5'-phosphate synthase subunit PdxT (A6LP41; by sequence model)
- Thermosynechococcus vestitus (strain NIES-2133 / IAM M-273 / BP-1): purQ, Phosphoribosylformylglycinamidine synthase subunit PurQ (Q8DGX5; by sequence model); hisH, Imidazole glycerol phosphate synthase subunit HisH (Q8DIP5; by sequence model); gatA, Aspartyl/glutamyl-tRNA(Asn/Gln) amidotransferase subunit A (Q8DK65; by sequence model); pyrG, CTP synthase (Q8DKT7; by sequence model); carA, Carbamoyl phosphate synthase small chain (Q8DKU5; by sequence model)
- Thermotoga maritima (strain ATCC 43589 / DSM 3109 / JCM 10099 / NBRC 100826 / MSB8): pdxT, Pyridoxal 5'-phosphate synthase subunit PdxT (Q9WYU3; by sequence model); carA, Carbamoyl phosphate synthase small chain (Q9WZ28; by sequence model); pyrG, CTP synthase (Q9WZR0; by sequence model); hisH, Imidazole glycerol phosphate synthase subunit HisH (Q9X0C8); purQ, Phosphoribosylformylglycinamidine synthase subunit PurQ (Q9X0X2; by sequence model); gatA, Aspartyl/glutamyl-tRNA(Asn/Gln) amidotransferase subunit A (Q9X0Z9; by sequence model)
- Thermotoga neapolitana (strain ATCC 49049 / DSM 4359 / NBRC 107923 / NS-E): pdxT, Pyridoxal 5'-phosphate synthase subunit PdxT (B9KBI1; by sequence model)
- Thermotoga petrophila (strain ATCC BAA-488 / DSM 13995 / JCM 10881 / RKU-1): pdxT, Pyridoxal 5'-phosphate synthase subunit PdxT (A5IJU9; by sequence model)
- Thermotoga sp. (strain RQ2): pdxT, Pyridoxal 5'-phosphate synthase subunit PdxT (B1L921; by sequence model)
- Thermus thermophilus (strain ATCC 27634 / DSM 579 / HB8): purQ, Phosphoribosylformylglycinamidine synthase subunit PurQ (Q5SI57; by sequence model); pyrG, CTP synthase (Q5SIA8; curator inference; PMID:15296735); pdxT, Pyridoxal 5'-phosphate synthase subunit PdxT (Q5SKD6; by sequence model); carA, Carbamoyl phosphate synthase small chain (Q5SLL3; by sequence model); hisH, Imidazole glycerol phosphate synthase subunit HisH (Q7SIC0); gatA, Aspartyl/glutamyl-tRNA(Asn/Gln) amidotransferase subunit A (Q9LCX3; by sequence model)
- Thermus thermophilus (strain ATCC BAA-163 / DSM 7039 / HB27): hisH, Imidazole glycerol phosphate synthase subunit HisH (P61781; by sequence model); carA, Carbamoyl phosphate synthase small chain (Q72GZ0; by sequence model); purQ, Phosphoribosylformylglycinamidine synthase subunit PurQ (Q72IH9; by sequence model); pyrG, CTP synthase (Q72IN0; by sequence model); pdxT, Pyridoxal 5'-phosphate synthase subunit PdxT (Q72KF8; by sequence model); gatA, Aspartyl/glutamyl-tRNA(Asn/Gln) amidotransferase subunit A (Q72L58; by sequence model)
- Thioalkalivibrio sulfidiphilus (strain HL-EbGR7): gatA, Aspartyl/glutamyl-tRNA(Asn/Gln) amidotransferase subunit A (B8GL95; by sequence model); carA, Carbamoyl phosphate synthase small chain (B8GNX4; by sequence model); pyrG, CTP synthase (B8GQ73; by sequence model)
- Thiobacillus denitrificans (strain ATCC 25259 / T1): hisH, Imidazole glycerol phosphate synthase subunit HisH (Q3SEU6; by sequence model); pyrG, CTP synthase (Q3SL45; by sequence model); gatA, Aspartyl/glutamyl-tRNA(Asn/Gln) amidotransferase subunit A (Q3SM39; by sequence model)
- Tolumonas auensis (strain DSM 9187 / NBRC 110442 / TA 4): pyrG, CTP synthase (C4LBR2; by sequence model)
- Treponema denticola (strain ATCC 35405 / DSM 14222 / CIP 103919 / JCM 8153 / KCTC 15104): pyrG, CTP synthase (Q73J84; by sequence model); purQ, Phosphoribosylformylglycinamidine synthase subunit PurQ (Q73MV2; by sequence model); gatA, Aspartyl/glutamyl-tRNA(Asn/Gln) amidotransferase subunit A (Q73Q68; by sequence model)
- Treponema pallidum (strain DSM 117211 / Nichols): pyrG, CTP synthase (O83327; by sequence model); gatA, Aspartyl/glutamyl-tRNA(Asn/Gln) amidotransferase subunit A (O83983; by sequence model)
- Treponema pallidum subsp. pallidum (strain SS14): pyrG, CTP synthase (B2S2Q3; by sequence model); gatA, Aspartyl/glutamyl-tRNA(Asn/Gln) amidotransferase subunit A (B2S4Q7; by sequence model)
- Trichlorobacter lovleyi (strain ATCC BAA-1151 / DSM 17278 / SZ) (Geobacter lovleyi): gatA, Aspartyl/glutamyl-tRNA(Asn/Gln) amidotransferase subunit A (B3EA24; by sequence model); pyrG, CTP synthase (B3EAK5; by sequence model)
- Trichoderma virens (Gliocladium virens) (Hypocrea virens): cpa1, Carbamoyl phosphate synthase arginine-specific small chain (P87183; by similarity)
- Trichodesmium erythraeum (strain IMS101): pyrG, CTP synthase (Q110M9; by sequence model); hisH, Imidazole glycerol phosphate synthase subunit HisH (Q113E7; by sequence model); gatA, Aspartyl/glutamyl-tRNA(Asn/Gln) amidotransferase subunit A (Q113L8; by sequence model)
- Trichophyton mentagrophytes (strain ATCC MYA-4681 / CBS 112371) (Arthroderma benhamiae): ARB_05535/05536, Probable glutaminase ARB_05535/05536 (D4AMT2; by similarity)
- Trichormus variabilis (strain ATCC 29413 / PCC 7937) (Anabaena variabilis): hisH, Imidazole glycerol phosphate synthase subunit HisH (Q3M5W4; by sequence model); gatA, Aspartyl/glutamyl-tRNA(Asn/Gln) amidotransferase subunit A (Q3M6N4; by sequence model); pyrG, CTP synthase (Q3MAV1; by sequence model); glsA, Glutaminase (Q3MEJ6; by sequence model); purQ, Phosphoribosylformylglycinamidine synthase subunit PurQ (Q3MG53; by sequence model)
- Tropheryma whipplei (strain TW08/27) (Whipple's bacillus): pdxT, Pyridoxal 5'-phosphate synthase subunit PdxT (Q83HM6; by sequence model); gatA, Aspartyl/glutamyl-tRNA(Asn/Gln) amidotransferase subunit A (Q83HX2; by sequence model); pyrG, CTP synthase (Q83IC4; by sequence model)
- Tropheryma whipplei (strain Twist) (Whipple's bacillus): gatA, Aspartyl/glutamyl-tRNA(Asn/Gln) amidotransferase subunit A (Q83GA1; by sequence model); pdxT, Pyridoxal 5'-phosphate synthase subunit PdxT (Q83GK3; by sequence model); pyrG, CTP synthase (Q83GX8; by sequence model)
- Tuber melanosporum (strain Mel28) (Perigord black truffle): GSTUM_00008496001, Glutamyl-tRNA(Gln) amidotransferase subunit A, mitochondrial (D5GIH1; by sequence model)
- Ureaplasma parvum serovar 3 (strain ATCC 700970): pyrG, Putative CTP synthase (Q9PQK7; by similarity)
- Variovorax paradoxus (strain S110): pyrG, CTP synthase (C5CSV3; by sequence model)
- Verminephrobacter eiseniae (strain EF01-2): pyrG, CTP synthase (A1WL89; by sequence model)
- Vesicomyosocius okutanii subsp. Calyptogena okutanii (strain HA): gatA, Aspartyl/glutamyl-tRNA(Asn/Gln) amidotransferase subunit A (A5CX65; by sequence model)
- Vibrio atlanticus (strain LGP32) (Vibrio splendidus (strain Mel32)): pyrG, CTP synthase (B7VK69; by sequence model); glsA, Glutaminase (B7VKR3; by sequence model)
- Vibrio campbellii (strain ATCC BAA-1116): glsA, Glutaminase (A7MTN6; by sequence model); pyrG, CTP synthase (A7MTS6; by sequence model)
- Vibrio cholerae serotype O1 (strain ATCC 39315 / El Tor Inaba N16961): pyrG, CTP synthase (Q9KPC4; by sequence model); carA, Carbamoyl phosphate synthase small chain (Q9KPH8; by sequence model); hisH, Imidazole glycerol phosphate synthase subunit HisH (Q9KSX0); glsA, Glutaminase (Q9KUR1; by sequence model)
- Vibrio cholerae serotype O1 (strain ATCC 39541 / Classical Ogawa 395 / O395): pyrG, CTP synthase (A5F5I4; by sequence model); glsA, Glutaminase (A5F9H5; by sequence model)
- Vibrio cholerae serotype O1 (strain M66-2): pyrG, CTP synthase (C3LQZ1; by sequence model)
- Vibrio parahaemolyticus serotype O3:K6 (strain RIMD 2210633): glsA, Glutaminase (Q87LI9; by sequence model); pyrG, CTP synthase (Q87LP9; by sequence model); hisH, Imidazole glycerol phosphate synthase subunit HisH (Q87QK8; by sequence model); carA, Carbamoyl phosphate synthase small chain (Q87SF4; by sequence model)
- Vibrio vulnificus (strain CMCP6): hisH, Imidazole glycerol phosphate synthase subunit HisH (Q8D8Q3; by sequence model); pyrG, CTP synthase (Q8DC63; by sequence model); glsA, Glutaminase (Q8DCC2; by sequence model); carA, Carbamoyl phosphate synthase small chain (Q8DEM1; by sequence model)
- Vibrio vulnificus (strain YJ016): glsA, Glutaminase (Q7MHI7; by sequence model); pyrG, CTP synthase (Q7MHQ0; by sequence model); hisH1, Imidazole glycerol phosphate synthase subunit HisH 1 (Q7MLS3); carA, Carbamoyl phosphate synthase small chain (Q7MNU1; by sequence model); hisH3, Imidazole glycerol phosphate synthase subunit HisH 3 (Q7MPK8); hisH2, Imidazole glycerol phosphate synthase subunit HisH 2 (Q7MPP4)
- Vitis vinifera (Grape): GATA, Glutamyl-tRNA(Gln) amidotransferase subunit A, chloroplastic/mitochondrial (E0CTY1; by sequence model)
- Wigglesworthia glossinidia brevipalpis: pyrG, CTP synthase (Q8D2K0; by sequence model); carA, Carbamoyl phosphate synthase small chain (Q8D3H7; by sequence model)
- Wolbachia pipientis subsp. Culex pipiens (strain wPip): gatA, Aspartyl/glutamyl-tRNA(Asn/Gln) amidotransferase subunit A (B3CMT8; by sequence model)
- Wolbachia pipientis wMel: gatA, Aspartyl/glutamyl-tRNA(Asn/Gln) amidotransferase subunit A (Q73HP2; by sequence model); pyrG, CTP synthase (Q73HS5; by sequence model)
- Wolbachia sp. subsp. Brugia malayi (strain TRS): gatA, Aspartyl/glutamyl-tRNA(Asn/Gln) amidotransferase subunit A (Q5GRM3; by sequence model); pyrG, CTP synthase (Q5GTB4; by sequence model)
- Wolbachia sp. subsp. Drosophila simulans (strain wRi): gatA, Aspartyl/glutamyl-tRNA(Asn/Gln) amidotransferase subunit A (C0R5M6; by sequence model)
- Wolinella succinogenes (strain ATCC 29543 / DSM 1740 / CCUG 13145 / JCM 31913 / LMG 7466 / NCTC 11488 / FDC 602W) (Vibrio succinogenes): gatA, Aspartyl/glutamyl-tRNA(Asn/Gln) amidotransferase subunit A (Q7M842; by sequence model); hisH, Imidazole glycerol phosphate synthase subunit HisH (Q7M9X0; by sequence model); purQ, Phosphoribosylformylglycinamidine synthase subunit PurQ (Q7M9X7; by sequence model); pyrG, CTP synthase (Q7MAI3; by sequence model)
- Xanthobacter versatilis: gatA, Aspartyl/glutamyl-tRNA(Asn/Gln) amidotransferase subunit A (A7IMA7; by sequence model)
- Xanthomonas campestris pv. campestris (strain 8004): pyrG, CTP synthase (Q4UTN9; by sequence model); hisH, Imidazole glycerol phosphate synthase subunit HisH (Q4UU43; by sequence model)
- Xanthomonas campestris pv. campestris (strain ATCC 33913 / DSM 3586 / NCPPB 528 / LMG 568 / P 25): carA, Carbamoyl phosphate synthase small chain (P58896; by sequence model); hisH, Imidazole glycerol phosphate synthase subunit HisH (Q8P9P1; by sequence model); pyrG, CTP synthase (Q8P9Z6; by sequence model)
- Xanthomonas campestris pv. campestris (strain B100): pyrG, CTP synthase (B0RUK3; by sequence model)
- Xanthomonas citri pv. citri (strain 306): carA, Carbamoyl phosphate synthase small chain (P58895; by sequence model); hisH, Imidazole glycerol phosphate synthase subunit HisH (Q8PLG8; by sequence model); pyrG, CTP synthase (Q8PLS3; by sequence model)
- Xanthomonas euvesicatoria pv. vesicatoria (strain 85-10) (Xanthomonas campestris pv. vesicatoria): hisH, Imidazole glycerol phosphate synthase subunit HisH (Q3BUF4; by sequence model); pyrG, CTP synthase (Q3BUT3; by sequence model)
- Xanthomonas oryzae pv. oryzae (strain KACC10331 / KXO85): pyrG, CTP synthase (Q5GYK0; by sequence model); hisH, Imidazole glycerol phosphate synthase subunit HisH (Q5H0K8; by sequence model)
- Xanthomonas oryzae pv. oryzae (strain MAFF 311018): pyrG, CTP synthase (Q2P1K5; by sequence model); hisH, Imidazole glycerol phosphate synthase subunit HisH (Q2P3K0; by sequence model)
- Xanthomonas oryzae pv. oryzae (strain PXO99A): pyrG, CTP synthase (B2SUA3; by sequence model)
- Xenopus laevis (African clawed frog): ctps1-a, CTP synthase 1-A (Q5XHA8; physiological direction left-to-right; by similarity); ctps2, CTP synthase 2 (Q6GME1; physiological direction left-to-right; by similarity); ctps1-b, CTP synthase 1-B (Q7ZXP9; physiological direction left-to-right; by similarity); qrsl1, Glutamyl-tRNA(Gln) amidotransferase subunit A, mitochondrial (Q8AVG9; by sequence model)
- Xenopus tropicalis (Western clawed frog) (Silurana tropicalis): qrsl1, Glutamyl-tRNA(Gln) amidotransferase subunit A, mitochondrial (Q0VFI5; by sequence model)
- Xylella fastidiosa (strain 9a5c): hisH, Imidazole glycerol phosphate synthase subunit HisH (Q9PBC8); pyrG, CTP synthase (Q9PDU1; by sequence model); carA, Carbamoyl phosphate synthase small chain (Q9PEC2; by sequence model)
- Xylella fastidiosa (strain M12): pyrG, CTP synthase (B0U656; by sequence model)
- Xylella fastidiosa (strain M23): pyrG, CTP synthase (B2I935; by sequence model)
- Xylella fastidiosa (strain Temecula1 / ATCC 700964): hisH, Imidazole glycerol phosphate synthase subunit HisH (Q87C32; by sequence model); pyrG, CTP synthase (Q87DY8; by sequence model); carA, Carbamoyl phosphate synthase small chain (Q87EB9; by sequence model)
- Yarrowia lipolytica (strain CLIB 122 / E 150) (Yeast) (Candida lipolytica): HER2, Glutamyl-tRNA(Gln) amidotransferase subunit A, mitochondrial (Q6C0M4; by sequence model); CPA1, Carbamoyl phosphate synthase arginine-specific small chain (Q6C9Y4; by similarity)
- Yersinia enterocolitica serotype O:8 / biotype 1B (strain NCTC 13174 / 8081): pyrG, CTP synthase (A1JJR3; by sequence model)
- Yersinia pestis: pyrG, CTP synthase (Q8ZBN1; by sequence model); hisH, Imidazole glycerol phosphate synthase subunit HisH (Q8ZFX8; by sequence model); glsA1, Glutaminase 1 (Q8ZHF1; by sequence model); carA, Carbamoyl phosphate synthase small chain (Q8ZIL5; by sequence model); glsA2, Glutaminase 2 (Q9ZC49; by sequence model)
- Yersinia pestis (strain Pestoides F): pyrG, CTP synthase (A4TPY0; by sequence model)
- Yersinia pestis bv. Antiqua (strain Angola): pyrG, CTP synthase (A9R1D2; by sequence model)
- Yersinia pestis bv. Antiqua (strain Antiqua): pyrG, CTP synthase (Q1C3Y5; by sequence model)
- Yersinia pestis bv. Antiqua (strain Nepal516): glsA, Glutaminase (Q1CEV6; by sequence model); pyrG, CTP synthase (Q1CLT3; by sequence model)
- Yersinia pseudotuberculosis serotype I (strain IP32953): hisH, Imidazole glycerol phosphate synthase subunit HisH (Q66C52; by sequence model); pyrG, CTP synthase (Q66ED9; by sequence model); carA, Carbamoyl phosphate synthase small chain (Q66ER8; by sequence model)
- Yersinia pseudotuberculosis serotype IB (strain PB1/+): pyrG, CTP synthase (B2K560; by sequence model)
- Yersinia pseudotuberculosis serotype O:1b (strain IP 31758): pyrG, CTP synthase (A7FLZ6; by sequence model)
- Yersinia pseudotuberculosis serotype O:3 (strain YPIII): pyrG, CTP synthase (B1JK10; by sequence model)
- Zea mays (Maize): GATA, Glutamyl-tRNA(Gln) amidotransferase subunit A, chloroplastic/mitochondrial (B6U151; by sequence model)
- Zymomonas mobilis subsp. mobilis (strain ATCC 31821 / ZM4 / CP4): carA, Carbamoyl phosphate synthase small chain (O50235; by sequence model); purQ, Phosphoribosylformylglycinamidine synthase subunit PurQ (Q5NMA4; by sequence model); hisH, Imidazole glycerol phosphate synthase subunit HisH (Q5NMD4; by sequence model); gatA, Aspartyl/glutamyl-tRNA(Asn/Gln) amidotransferase subunit A (Q5NPF3; by sequence model); pyrG, CTP synthase (Q5NQB9; by sequence model)

Literature: PMID:5800436
